# Thrombin alfa (USAN/INN)
KEGG drug D09016

## Properties
* Formula: C1511H2342N418O436S15
* Exact mass: 33798.9750
* Mol weight: 33820.31
* Type: Peptide
* Sequence: (Light chain) TFGSGEADCG LRPLFEKKSL EDKTERELLE SYIDGR (Heavy chain) IVEGSDAEIG MSPWQVMLFR KSPQELLCGA SLISDRWVLT AAHCLLYPPW DKNFTENDLL VRIGKHSRTR YERNIEKISM LEKIYIHPRY NWRENLDRDI ALMKLKKPVA FSDYIHPVCL PDRETAASLL QAGYKGRVTG WGNLKETWTA NVGKGQPSVL QVVNLPIVER PVCKDSTRIR ITDNMFCAGY KPDEGKRGDA CEGDSGGPFV MKSPFNNRWY QMGIVSWGEG CDRDGKYGFY THVFRLKKWI QKVIDQFGE (Disulfide bridge: L9-H119, H28-H44, H173-H187, H201-H231)

## Efficacy
* Blood coagulation factor (enzyme), Hemostatic

## Class
* Blood modifier agent
* DG02016  Hemostatics
* DG02014  Blood coagulation accelerant

## Classification
* Anatomical Therapeutic Chemical (ATC) classification > B BLOOD AND BLOOD FORMING ORGANS > B02 ANTIHEMORRHAGICS > B02B VITAMIN K AND OTHER HEMOSTATICS > B02BC Local hemostatics > B02BC06 Thrombin
* Anatomical Therapeutic Chemical (ATC) classification > B BLOOD AND BLOOD FORMING ORGANS > B02 ANTIHEMORRHAGICS > B02B VITAMIN K AND OTHER HEMOSTATICS > B02BD Blood coagulation factors > B02BD30 Thrombin
* Drug groups > Blood modifier agent > DG02016  Hemostatics > DG02014  Blood coagulation accelerant > DG00169  Thrombin

## Comment
* F2 (thrombin)
* ATC code: B02BC06 B02BD30
* Chemical structure group: DG00169
* Product (DG00169): D00090<JP/US>

## Cross-references
* CAS: 869858-13-9
* PubChem: 96025699
